zinc chromate
Mus musculus, Comparative Toxicogenomics Database, MeSH C023616

Zinc chromate results in increased expression of protein:
- Cxcl1, Il6 (PMID 19109987)
- Mki67, Mmp9 (PMID 20049209)

Zinc chromate results in increased phosphorylation of protein:
- Akt1 (PMID 19109987)
